Pregnadienes
organism not stated, Comparative Toxicogenomics Database, MeSH D011245

Pregnadienes analog binds to protein:
- NR3C1 (PMID 11958791)
